Pathway figure: Targeting mTOR for neurodegenerative disorders
Paper: Targeting molecules to medicine with mTOR, autophagy and neurodegenerative disorders. Kenneth Maiese. Br J Clin Pharmacol. 2016 Nov;82(5):1245-1266. PMC5061806, Figure 2
Possible Homo sapiens genes, matched automatically to the figure's text: TSC2, TSC1, MTOR, EPO, EGF, SIRT1, BDNF

Caption: Targeting mTOR for neurodegenerative disorders. The mechanistic target of rapamycin (mTOR) and the signalling pathways of phosphoinositide three‐kinase (PI 3‐K), AMP activated protein kinase (AMPK), protein kinase B (Akt) and the hamartin (tuberous sclerosis 1)/tuberin (tuberous sclerosis 2) (TSC1/TSC2) complex are vital determinants of cell survival in the nervous system. mTOR governs programmed cell death pathways of apoptosis and autophagy that can affect stem cell development and maintenance, growth factors (erythropoietin (EPO), epidermal growth factor (EGF), fibroblast growth factor (FGF), brain derived neurotrophic growth factor (BDNF)), silent mating type information regulation two homologue one (Saccharomyces cerevisiae) (SIRT1), Wnt signalling, and Wnt1 inducible signalling pathway protein one (WISP1). Ultimately, mTOR signalling can impact the onset and progression of multiple disorders in the nervous system that include Alzheimer's disease (AD), Parkinson's disease (PD), Huntington's disease (HD), epilepsy, stroke and trauma
